An enzyme

Name of this enzyme: Transferred to 1.8.1.14
EC 1.6.4.10
Class: Oxidoreductases > Acting on NADH or NADPH > With a disulfide as acceptor (deleted sub-subclass)

## Comment
* Transferred entry: CoA-disulfide reductase (NADH). Now EC 1.8.1.14, CoA-disulfide reductase

## History
* EC 1.6.4.10 created 1992, deleted 2002
